Ionomycin
Gallus gallus, Comparative Toxicogenomics Database, MeSH D015759

Ionomycin results in increased expression of mRNA:
- BMP2 (PMID 17279577)

Interactions in context:
- Cyclosporine inhibits the reaction [Ionomycin results in increased expression of BMP2 mRNA] (PMID 17279577)
